Reaction: an [apo BCAA dehydrogenase E2 protein] N6-S-[2-methylpropanoyl]dihydrolipoyl-L-lysine (MNXM10776) + CoA (MNXM727276) = 2-methylpropanoyl-CoA (MNXM1104531) + an [apo BCAA dehydrogenase E2 protein] N6-dihydrolipoyl-L-lysine (MNXM727564)
Mass and charge balanced.
Compounds:
- an [apo BCAA dehydrogenase E2 protein] N6-S-[2-methylpropanoyl]dihydrolipoyl-L-lysine (MNXM10776; metacycM:BCAA-dehydrogenase-2MP-DH-lipoyl), C19H34N2O3S2*2, charge 0, SMILES [*]CC(=O)[C@H](CCCCNC(=O)CCCCC(S)CCSC(=O)C(C)C)N[*]
- CoA (MNXM727276; chebi:57287), C21H32N7O16P3S, charge -4, SMILES CC(C)(COP(=O)([O-])OP(=O)([O-])OC[C@H]1O[C@@H](N2C=NC3=C2N=CN=C3N)[C@H](O)[C@@H]1OP(=O)([O-])[O-])[C@@H](O)C(=O)NCCC(=O)NCCS
- 2-methylpropanoyl-CoA (MNXM1104531; chebi:57338), C25H38N7O17P3S, charge -4, SMILES CC(C)C(=O)SCCNC(=O)CCNC(=O)[C@H](O)C(C)(C)COP(=O)([O-])OP(=O)([O-])OC[C@H]1O[C@@H](N2C=NC3=C2N=CN=C3N)[C@H](O)[C@@H]1OP(=O)([O-])[O-]
- an [apo BCAA dehydrogenase E2 protein] N6-dihydrolipoyl-L-lysine (MNXM727564; metacycM:BCAA-dehydrogenase-DH-lipoyl), C15H28N2O2S2*2, charge 0, SMILES [*]CC(=O)[C@H](CCCCNC(=O)CCCCC(S)CCS)N[*]

The same reaction in each source database:
- MetaCyc: isobutanoyl-CoA + an [apo BCAA dehydrogenase E2 protein] N6-dihydrolipoyl-L-lysine <=> an [apo BCAA dehydrogenase E2 protein] N6-S-[2-methylpropanoyl]dihydrolipoyl-L-lysine + coenzyme A

Names: dihydrolipoyllysine-residue (2-methylpropanoyl)transferase
EC numbers: 2.3.1.168 (dihydrolipoyllysine-residue (2-methylpropanoyl)transferase)
Source identifiers: MetaCyc 2.3.1.168-RXN
MetaNetX MNXR115069
